Source: MetaCyc pathway diagram

Processes:
1. H+ + a [Co(I) methanol-specific corrinoid protein] + methyl-CoM <=> a [methyl-Co(III) methanol-specific corrinoid protein] + coenzyme M
   catalysed by: MtaA (needs or is activated by Zn2+) (inhibited by o-phenanthroline, EDTA, EGTA)
2. H+ + a [Co(I) methanol-specific corrinoid protein] + MeOH => a [methyl-Co(III) methanol-specific corrinoid protein] + H2O
   catalysed by: MtaB (needs or is activated by Zn2+, Coα-[α-(5-hydroxybenzimidazolyl)]-cobamide) (inhibited by PLP)

The pathway described above is: methanogenesis from methanol

Identifier: CO2FORM-PWY
